One subsystem of OptFlux repository model iCyn731, a genome-scale metabolic model of an organism that the file does not name: 2 reactions and 1 gene.
The model file names no subsystems; reactions are grouped by the subsystem or pathway that their identifiers have in BiGG, VMH, KEGG or MetaCyc, so a group may be only a fragment of its pathway.

1. L-Dehydroascorbate lactonohydrolase, EC 3.1.1.17
   H2O + Dehydroascorbate <=> H+ + 2,3-Dioxo-L-gulonate  (cytosol)
   Genes: Cyan7425_1813

2. L-Gulono-1,4-lactone lactonohydrolase, EC 3.1.1.17
   H2O + L-Gulonolactone => H+ + Gulonate  (cytosol)
   Genes: Cyan7425_1813

Subsystem: Ascorbate and aldarate metabolism